SHMT2 (serine hydroxymethyltransferase 2 (mitochondrial))
Signalling relations curated in SPIKE. Organism: Homo sapiens.

Interacts with: EIF1B (Y2H) [PMID 17145710, 17353931]; TNFRSF10D (Y2H) [PMID 17145710]; HLA-B (Y2H) [PMID 17145710]; IKBKE (Y2H) [PMID 17145710]; GNAS (Y2H) [PMID 17145710, 17353931]; CSNK2B (IP) [PMID 16713569]; GRB2 (Y2H) [PMID 17145710]; DEGS1 (Y2H) [PMID 17145710]; PRKAB1 (Y2H) [PMID 17145710]; NDRG1 (Y2H) [PMID 17145710]; EIF6 (Y2H) [PMID 17145710]